MNXR171801: reaction in the MetaNetX namespace

Reaction: FADH2 + H(+) + (+)-malbrancheamide = FAD + chloride + (+)-isomalbrancheamide B
Mass and charge balanced.
Compounds:
- FADH2 (MNXM1105762; chebi:58307), C27H33N9O15P2, charge -2, SMILES CC1=CC2=C(C=C1C)N(C[C@H](O)[C@H](O)[C@H](O)COP(=O)([O-])OP(=O)([O-])OC[C@H]1O[C@@H](N3C=NC4=C3N=CN=C4N)[C@H](O)[C@@H]1O)C1=C(N2)C(=O)NC(=O)N1
- H(+) (MNXM1; mnx:PROTON), H, charge 1, SMILES [H+]
- (+)-malbrancheamide (MNXM748055; chebi:145651), C21H24Cl2N3O, charge 1, SMILES CC1(C)C2=C(C[C@@]34C[NH+]5CCC[C@]5(C[C@@H]13)C(=O)N4)C1=CC(Cl)=C(Cl)C=C1N2
- FAD (MNXM1364149; chebi:57692), C27H33N9O15P2, charge 0, SMILES CC1=CC2=C(C=C1C)N(C[C@H](O)[C@H](O)[C@H](O)COP(=O)(O)OP(=O)(O)OC[C@H]1O[C@@H](N3C=NC4=C3N=CN=C4N)[C@H](O)[C@@H]1O)C1=NC(=O)NC(=O)C1=N2
- chloride (MNXM735978; chebi:17996), Cl, charge -1, SMILES [Cl-]
- (+)-isomalbrancheamide B (MNXM748067; chebi:145678), C21H25ClN3O, charge 1, SMILES CC1(C)C2=C(C[C@@]34C[NH+]5CCC[C@]5(C[C@@H]13)C(=O)N4)C1=CC(Cl)=CC=C1N2

The same reaction in each source database:
- Rhea 62328: (+)-isomalbrancheamide B + FADH2 + chloride + O2 = (+)-malbrancheamide + FAD + 2 H2O
